CASK-interacting protein
KEGG ortholog K21952
Symbol: CASKIN, ANKS5

Pathways:
  IgSF CAM signaling (map04517)

Functional classification:
  KEGG Orthology (KO) > Brite Hierarchies > Protein families: genetic information processing > Membrane trafficking
  Membrane trafficking > Exocytosis > Calcium ion-dependent exocytosis > Kinases and associated proteins

Genes in model organisms:
  Homo sapiens (human): CASKIN2, CASKIN1
  Mus musculus (house mouse): Caskin2, Caskin1
  Caenorhabditis elegans (nematode): C46H3.2
  Rattus norvegicus (rat): Caskin1, Caskin2
  Danio rerio (zebrafish): si:dkeyp-9d4.3, caskin2b, caskin1, caskin2a

References:
  Tabuchi K et al. CASK participates in alternative tripartite complexes in which Mint 1 competes for binding with caskin 1, a novel CASK-binding protein. J Neurosci 22:4264-73 (2002) doi:10.1523/JNEUROSCI.22-11-04264.2002
